MNXR178107: ARCA-RXN.c

Reaction: ARCA-MONOMER (MNXM491568) + PHOSPHO-ARCB-HIS (MNXM680508) = ARCB-MONOMER (MNXM491569) + PHOSPHO-ARCA (MNXM680506)
Not balanced or not checked.

The same reaction in each source database:
- ModelSEED rxn27711 (ARCA-RXN.c): ARCA-MONOMER + PHOSPHO-ARCB-HIS = ARCB-MONOMER + PHOSPHO-ARCA
